HSPA1L (heat shock 70kDa protein 1-like)
Signalling relations curated in SPIKE. Organism: Homo sapiens.

Member of: HSP70 (family)
Upstream: ATR regulates (effect not stated) HSPA1L by phosphorylation. QIN [Mu 2007, PMID 17478428]
Interacts with: TAB1 (Y2H) [PMID 14743216, 17145710]; NFKB1 (IP) [PMID 14743216]; NFKBIA (Y2H) [PMID 17145710]; NFKB2 (Y2H) [PMID 14743216, 17145710]; NFKBIE (Y2H) [PMID 17145710]; NFKBIB (Y2H) [PMID 17145710]; OLR1 [PMID 15792802]; MAP3K7 (Y2H) [PMID 14743216, 17145710]; TNFRSF1B (Y2H) [PMID 14743216, 17145710]; TNFRSF1A (Y2H) [PMID 14743216, 17145710]; TP53 (IP) [PMID 17184779]; TRAF6 (Y2H) [PMID 14743216, 17145710]; TRAF2 (Y2H) [PMID 14743216, 17145710]; TRAF1 (Y2H) [PMID 14743216, 17145710]; CFTR (Y2H) [PMID 17145710]; MAP3K8 (Y2H) [PMID 17145710]; TANK (Y2H) [PMID 14743216, 17145710]; RIPK2 (Y2H) [PMID 14743216, 17145710]; MAP3K14 (Y2H) [PMID 14743216, 17145710]; MAP3K3 (Y2H) [PMID 14743216, 17145710]; MAP3K1 (Y2H) [PMID 14743216, 17145710]; H2AX (IP) [PMID 20000738]; IKBKB (Y2H) [PMID 14743216, 17145710]; IKBKG (Y2H) [PMID 14743216, 17145710]; TRADD (Y2H) [PMID 14743216, 17145710]
Interacts with: RIPK1 (Y2H) [PMID 14743216, 17145710]; DCP1B (Y2H) [PMID 17145710]; RELB (Y2H) [PMID 14743216, 17145710]; RELA (Y2H) [PMID 14743216, 17145710]; REL (Y2H) [PMID 17145710]; YWHAZ [PMID 15161933]; RIPK3 (Y2H) [PMID 14743216, 17145710]